superpathway of chorismate metabolism in an organism that the file does not name
Subsystem of OptFlux repository model iCyj826, a genome-scale metabolic model of an organism that the file does not name. It holds 1 reaction and 1 gene.
The model file names no subsystems; reactions are grouped by the subsystem or pathway that their identifiers have in BiGG, VMH, KEGG or MetaCyc, so a group may be only a fragment of its pathway.

1. GTP cyclohydrolase I, EC 3.5.4.16
   H2O + GTP => H+ + Formate + 7,8-Dihydroneopterin 3'-triphosphate  (cytosol)
   Genes: Cyan7822_5589